Organism: Homo sapiens
Source: PanglaoDB, germ layer

Members (1404):
1. A2M, AAK1, AANAT, AATF, ABAT, ABCC5, ABHD16A, ABHD2, ABHD3, ABLIM3, ABR, ACBD5, ACBD7, ACHE, ACLY, ACSBG1, ACSL4, ACSL6, ACSM4, ADAMTS4, ADAMTS5, ADARB1, ADCY1, ADCY8, ADD2, ADGRA1, ADGRB1, ADGRL2, ADM, ADORA2A, ADRA1B, ADRB1, ADRB2, AEBP1, AGA, AGAP1, AGER, AGR2, AGRP, AGT, AHNAK2, AIF1, AIM2, AK1, AK7, AK8, AKAP7, AKAP8L, ALDH1A2, ALDH1L1
2. ALDOC, ALX4, ANGPT1, ANGPTL2, ANKRD30A, ANLN, ANO2, ANPEP, ANXA1, ANXA4, APBB1IP, APOC3, APOD, APOE, AQP1, AQP3, AQP4, AQP5, AR, AREG, ARHGAP21, ARHGDIG, ARID4A, ARL6, ARRDC2, ARSG, ART3, ARX, ASB4, ASCL1, ASCL2, ASMT, ASPA, ATF5, ATF6B, ATG12, ATG4B, ATL1, ATP13A2, ATP2B2, ATP2C2, ATP6V0A1, ATP6V1H, ATP7A, ATP7B, ATXN1, AVIL, AVP, AXIN2, B3GALT1
3. B3GALT2, B3GAT2, B9D1, BACE1, BAG3, BARHL2, BBC3, BCAS1, BCHE, BCL2, BDKRB2, BEX1, BEX2, BICD2, BIN2, BMP7, BORCS7, BRCA1, BRINP1, BTBD10, BTBD17, BTG1, BYSL, C1QB, C1QL1, C5AR1, CA2, CABP5, CACNA1E, CACNA1F, CACNA1I, CACNA2D1, CACNA2D2, CACNA2D3, CACNA2D4, CACNB1, CACNB3, CACNB4, CACNG2, CACNG7, CADM4, CADPS2, CALB1, CALB2, CALCA, CALCB, CALML4, CALN1, CAMK2A, CAMK2N1
4. CAMK4, CAMKV, CARNS1, CARTPT, CASK, CASP6, CATIP, CBARP, CBLN1, CBX3, CBX4, CCDC136, CCDC184, CCDC28B, CCDC85C, CCDC92, CCK, CCKAR, CCKBR, CCL3, CCL4, CCM2, CCN2, CCN3, CCND2, CCR5, CCR7, CCRL2, CD180, CD3E, CD3G, CD40, CD44, CD53, CD74, CD82, CD9, CDC42EP4, CDH1, CDH4, CDHR1, CDK14, CDK17, CDK5, CDKL5, CDO1, CEBPA, CEBPD, CELF6, CELSR2
5. CERK, CERS5, CFAP126, CFAP144P1, CFAP44, CFAP54, CFAP65, CGA, CHAT, CHD6, CHEK2, CHGA, CHMP1A, CHN1, CHODL, CHRNA3, CHRNA6, CHRNB3, CHRNB4, CHST1, CIB2, CIBAR2, CIMAP1B, CIMAP3, CIMIP2B, CKMT1A, CLASP2, CLDN1, CLDN10, CLDN11, CLDN14, CLDN19, CLDN2, CLDN4, CLDN9, CLEC10A, CLEC3B, CLGN, CLIC6, CLSTN2, CLSTN3, CLU, CMIP, CMTM5, CMTM6, CNGA1, CNGA2, CNGA3, CNGA4, CNGB1
6. CNN1, CNP, CNPPD1, CNPY1, CNR1, CNR2, CNRIP1, CNTF, CNTN4, CNTNAP2, COL11A1, COL1A1, COL23A1, COL25A1, COL2A1, COL3A1, COL4A2, COL5A1, COL6A1, COL9A1, COLEC12, COPG1, CPEB4, CPLX1, CPLX3, CPNE3, CPNE4, CPNE5, CPNE6, CRB1, CREB1, CREB5, CREBRF, CREM, CRH, CRHR1, CROCC, CROT, CRX, CRYAB, CRYGN, CRYM, CSDC2, CSF1R, CSF3, CSF3R, CSPG4, CSPG5, CSPP1, CTHRC1
7. CTSS, CTTNBP2, CTXN2, CTXN3, CUL5, CUX2, CWC22, CX3CR1, CXCL1, CXCL14, CXCL8, CXCR5, CYB561, CYFIP1, CYTH4, DAB1, DACH1, DACT1, DAO, DAPL1, DBH, DBI, DBNDD2, DBX1, DCAF7, DCN, DCTN1, DCX, DDC, DDN, DDR1, DEPTOR, DGKB, DGKH, DGKZ, DHCR24, DHRS3, DIABLO, DIO2, DIPK1B, DISP2, DKK3, DLG4, DLGAP1, DLL3, DLX1, DLX2, DLX5, DNAH12, DNAJB14
8. DNAJC6, DNER, DNM3, DPF1, DPP10, DPY19L1, DRAXIN, DRC12, DRD2, DRD4, DRGX, DTD1, DTX1, DUSP14, DUSP15, DUSP26, DUSP8, DYNC1I1, DYNC2I1, DYNLRB2, DZANK1, EBF2, EBF3, EDIL3, EDNRB, EFCAB10, EFNA2, EFNA3, EFNA5, EFNB3, EGFL8, EGFR, EGR1, EID2, ELAVL3, ELMO1, ELMOD3, ELOVL7, EML1, EML2, EML5, EMX1, EMX2, EN1, ENDOD1, ENKUR, ENO2, ENPP2, ENPP6, ENTPD1
9. ENTPD2, ENTREP3, EOMES, EPHA3, EPHA4, EPHA7, EPHB1, EPN2, EPO, EPOR, ERBB4, ERC2, ERMN, ESM1, ESR1, ETS1, ETV1, ETV5, EVC2, EVX1, EVX2, EZH2, FA2H, FABP7, FAIM, FAM131C, FAM181B, FAM216B, FAM81A, FASN, FAT3, FBLN2, FBXO11, FBXO44, FBXW11, FBXW7, FCGR1A, FCGR3A, FCGR3B, FCHSD2, FETUB, FEV, FEZF2, FGF1, FGF10, FGF12, FGF13, FGFR2, FGFR3, FGFR4
10. FGG, FKBP1B, FLRT1, FLRT3, FLYWCH1, FMO1, FOS, FOXA2, FOXC1, FOXC2, FOXD2, FOXJ1, FRMD3, FRRS1L, FRYL, FRZB, FSD1, FSHB, FSTL5, FUT9, FXYD7, FYN, FZD2, GABBR2, GABRA1, GABRA4, GABRA5, GABRG2, GAD1, GAD2, GADD45B, GADL1, GAL, GALC, GALNT14, GALNT9, GALNTL6, GAMT, GATA2, GCNT2, GDA, GDAP1, GDF10, GDF5, GFAP, GFRA3, GFY, GGT7, GH1, GHSR
11. GJA1, GJB1, GJB6, GJC2, GJC3, GLI3, GLS, GLUL, GMPPA, GNAI1, GNAI2, GNAL, GNB3, GNG13, GNG2, GNG4, GNGT1, GNGT2, GNL3L, GNRHR, GOLGA7B, GPATCH8, GPHN, GPR162, GPR17, GPR179, GPR183, GPR34, GPR37, GPR37L1, GPR50, GPR62, GPR88, GPRASP2, GPSM1, GRAMD1C, GRIA1, GRIA3, GRIA4, GRID2, GRIN1, GRIN2B, GRIN2D, GRIN3A, GRIP1, GRM1, GRM3, GRM5, GRM6, GSTA4
12. GSTM5, GSTT1, H2BC21, HAP1, HAPLN2, HAR1A, HCN1, HDAC11, HDAC6, HDC, HEPACAM, HEPACAM2, HES1, HES5, HIF1A, HIVEP2, HLF, HMG20A, HMGA1, HOMER2, HOPX, HOXC8, HPCA, HPCAL4, HPGDS, HSPA12A, HSPA2, HSPB6, HSPB8, HTR2C, HTR3A, HTRA1, ICAM5, ID4, IDS, IFI44, IFIT1, IFIT3, IFT43, IFT74, IGF1, IGF1R, IGF2, IGFBP2, IGFBP3, IGFBP5, IGFBPL1, IGLON5, IGSF1, IGSF21
13. IL10RA, IL17A, IL21R, IL23A, IL33, IL6, ILDR2, IMPDH1, INAFM1, INAFM2, INSYN2A, INTS6L, IQCG, IRX5, IRX6, ISCA1, ISG15, ISL1, ISL2, ISOC1, ITGA6, ITGAM, ITGAX, ITGB1, ITGB4, ITGB5, ITIH3, ITM2B, ITPR2, ITPR3, JAK2, JAKMIP1, KCNA1, KCNA2, KCNA5, KCNAB2, KCNB1, KCNB2, KCNC1, KCNC2, KCNC4, KCND2, KCND3, KCNH7, KCNIP2, KCNIP3, KCNJ10, KCNJ2, KCNJ6, KCNK1
14. KCNK9, KCNMA1, KCNN4, KCNQ2, KCNQ3, KCNQ5, KCTD8, KIF13B, KIF6, KIF9, KIFBP, KIT, KL, KLHDC8A, KLHL2, KLHL5, KLK3, KLK6, KMT2C, KRT14, KRT15, KRT17, KRT18, KRT19, KRT23, KRT8, L1CAM, LAD1, LAG3, LAIR1, LAMC1, LCAT, LCN2, LGI4, LGR5, LHB, LHFPL3, LHFPL5, LHX1, LHX2, LHX3, LHX5, LHX6, LHX9, LIN7A, LINGO1, LINGO2, LMAN2L, LMO3, LMX1B
15. LNPK, LPCAT2, LPGAT1, LRP8, LRRC23, LRRC45, LRRIQ1, LRTM1, LTC4S, LTF, LUM, LUZP2, LYNX1, LYPD1, LZTFL1, MAB21L2, MACROD1, MAFB, MAG, MAGEE1, MANEA, MAP2, MAP7D2, MAP9, MAPK1, MAPK15, MAPK7, MAPK8, MAPK8IP2, MAPKAP1, MARK2, MATK, MATN2, MATN4, MBP, MCAM, MECP2, MEG3, MEIG1, MEIS2, MERTK, MEST, METRN, MGAT5, MIAT, MLF1, MNX1, MOG, MPZ, MRC2
16. MRPS35, MRTFB, MSI1, MTUS2, MUC1, MUCL1, MYB, MYBPC1, MYCBP, MYH11, MYO16, MYO1D, MYO1F, MYO5A, MYRF, NANOS1, NAPG, NARF, NAT14, NBEA, NCALD, NCAM1, NCAN, NDN, NDNF, NDRG1, NECAB2, NECAB3, NEFH, NEFM, NEGR1, NELL1, NES, NEU4, NEUROD1, NEUROD4, NEUROD6, NEUROG1, NEUROG2, NF1, NF2, NFATC3, NFE2L3, NGF, NGFR, NGRN, NHLH1, NHLH2, NICN1, NINJ2
17. NIPAL4, NKAIN3, NKAIN4, NKTR, NKX2-1, NKX2-2, NKX6-1, NKX6-2, NLK, NMB, NME9, NMT1, NNAT, NOS1, NOTCH1, NOTCH3, NPC1, NPFF, NPTXR, NPY, NQO1, NR2E3, NR4A2, NRG1, NRGN, NRIP3, NRL, NRN1, NRSN2, NRXN3, NSMCE3, NTN1, NTNG1, NTRK1, NTRK3, NTSR2, NUCB2, NUDT2, NWD2, NXNL2, NXPH1, NXPH4, O55186, O70354, OGFOD1, OLFML3, OLIG1, OLIG2, OLIG3, OMG
18. OMP, OPALIN, OPRM1, OPRPN, ORMDL3, OSCP1, OTULINL, OTX1, OTX2, OXR1, OXTR, P02815, P08074, P18761, P20826, P22272, P28651, P2RX7, P2RY1, P2RY12, P2RY13, P2RY6, P61215, P62838, PABPN1, PACRG, PACSIN1, PARM1, PARP12, PAX2, PAX6, PAX7, PBK, PBX1, PCBP3, PCDH15, PCF11, PCLO, PCOLCE2, PCP2, PCP4, PCP4L1, PCSK1, PCSK2, PDC, PDE10A, PDE1A, PDE1B, PDE1C, PDE2A
19. PDE4A, PDE5A, PDE6B, PDE6C, PDE6G, PDE8A, PDE9A, PDGFD, PDGFRA, PDP1, PENK, PEX5L, PF4, PGR, PHF1, PHF24, PIANP, PIEZO2, PIP, PIRT, PITX1, PITX2, PITX3, PKIB, PKP4, PLA2G7, PLCB4, PLEKHH1, PLEKHH2, PLLP, PLP1, PLTP, PLXNA1, PLXNB1, PLXNB2, PMEPA1, PMP22, PNCK, PNISR, PNMA8A, PNMT, PNOC, PNPLA2, POMC, POU1F1, POU2F2, POU3F1, POU3F4, POU4F1, POU4F2
20. POU6F2, PPM1E, PPP1R14C, PPP1R17, PPP1R1B, PPP1R1C, PPP1R9A, PQBP1, PRDM12, PRDX6, PRKCA, PRKCB, PRKCD, PRKCG, PRKCZ, PRKG1, PRKX, PRL, PRLR, PRMT2, PROK2, PROKR2, PROM1, PROS1, PROX1, PRPH, PRSS12, PRSS56, PRUNE2, PRX, PSD3, PTAFR, PTCH1, PTGDS, PTGS1, PTH1R, PTK2B, PTN, PTPN11, PTPN3, PTPN4, PTPRO, PVALB, Q08731, Q3UZZ6, Q5DU00, Q6DFV6, Q6JHY2, Q6PZE0, Q8BG89
21. Q8CI85, Q8K1T6, Q8K442, Q8K4K1, Q8VCT4, Q9DB38, Q9JJP2, Q9WVT6, QPCT, RAB11FIP2, RAB15, RAB26, RAB27A, RAB3B, RABL2A, RABL2B, RALGPS2, RAMP3, RARG, RARRES2, RASGRF1, RAX, RB1CC1, RBFOX3, RBM3, RBPMS, RBPMS2, RCN3, RCVRN, RD3, RD3L, RDH10, RELN, RERE, RESP18, RETREG1, RFX2, RGCC, RGMA, RGMB, RGS10, RGS17, RGS7BP, RHBDD2, RHO, RIC8B, RIIAD1, RIMS3, RIN1, RIPOR2
22. RIT2, RLBP1, RND2, RND3, RNF121, RNF128, RNF138, RNF152, RNF220, RNPC3, RNU1-1, ROBO1, ROM1, RORA, RORB, RPRML, RSPH1, RTN2, RTN4, RTP1, RTP2, RUFY2, RUNX1, RXRG, RYR2, S100A16, S100A5, S100A6, S100A8, S100A9, S100B, S1PR1, S1PR5, SAA2, SACS, SAFB, SAFB2, SAG, SALL1, SALL3, SATB2, SCAMP1, SCAPER, SCGN, SCN10A, SCN1A, SCN2A, SCN2B, SCN4B, SCN7A
23. SCN8A, SCN9A, SCRG1, SCRT1, SEBOX, SEC14L5, SEMA3B, SEMA3C, SEMA3E, SEMA4D, SEPTIN4, SEPTIN9, SERPINA1, SERPINB3, SERPINB4, SERPINI1, SEZ6L2, SFSWAP, SFTPA1, SFXN5, SGIP1, SGK2, SGK3, SGPL1, SH3GLB2, SHANK2, SHD, SHISA2, SHISA6, SHISA8, SHISA9, SHOX2, SIAH2, SIM1, SIRT1, SIX3, SIX6, SKI, SLC11A1, SLC12A2, SLC12A5, SLC12A7, SLC13A4, SLC16A1, SLC16A11, SLC16A2, SLC17A6, SLC17A7, SLC17A8, SLC18A2
24. SLC18A3, SLC1A1, SLC1A2, SLC1A3, SLC1A6, SLC22A15, SLC22A3, SLC23A2, SLC24A2, SLC24A3, SLC25A19, SLC25A28, SLC25A29, SLC25A36, SLC25A38, SLC25A46, SLC25A47, SLC26A11, SLC29A4, SLC2A12, SLC2A5, SLC30A9, SLC31A1, SLC32A1, SLC36A1, SLC36A4, SLC38A3, SLC38A5, SLC39A11, SLC39A12, SLC47A1, SLC4A10, SLC4A2, SLC4A4, SLC4A5, SLC5A7, SLC6A1, SLC6A11, SLC6A17, SLC6A2, SLC6A3, SLC6A4, SLC6A5, SLC6A6, SLC6A9, SLC7A10, SLC9B2, SLCO2B1, SLIT1, SLITRK2
25. SLITRK5, SLPI, SMAD1, SMAD3, SMIM18, SMOC2, SNAP25, SNCG, SNHG11, SNPH, SNX16, SOCS3, SOSTDC1, SOX1, SOX10, SOX2, SOX3, SOX5, SOX8, SOX9, SP7, SP8, SP9, SPA17, SPC25, SPEF2, SPHK1, SPINK8, SPOCK1, SPOCK3, SPRR1A, SPRY1, SPTY2D1, SRGAP1, SRGAP3, SRR, SRRM3, SSPOP, SST, SSTR1, SSTR2, ST18, ST3GAL5, ST8SIA3, STC2, STIM2, STING1, STMN1, STMN2, STOM
26. STOML1, STOML3, STRIP2, STX1A, STX3, SURF1, SUSD3, SV2B, SYN1, SYNE1, SYNM, SYNPR, SYT1, SYT13, SYT16, SYT2, SYT5, SYT7, SYTL2, TAC1, TACC3, TACR1, TAGLN, TBCK, TBR1, TBRG1, TBXAS1, TCEAL1, TCEAL3, TCEAL5, TCEAL6, TCIRG1, TEAD1, TEKT1, TEKT4, TENM1, TESC, TF, TFF3, TGFA, TGFB2, TGFBR1, TH, THBS1, THEM4, THEM6, TIMELESS, TLN2, TLR2, TLR3
27. TLR4, TM4SF1, TMEM100, TMEM107, TMEM119, TMEM125, TMEM130, TMEM132D, TMEM163, TMEM170B, TMEM179, TMEM191C, TMEM212, TMEM278, TMEM59L, TMEM63A, TMEM91, TMTC4, TNF, TNFAIP8L3, TNFSF10, TNR, TOLLIP, TOX2, TOX3, TPBG, TPH1, TPH2, TRAF3IP1, TREM2, TRH, TRIL, TRIM32, TRIM44, TRIM66, TRIM71, TRIM9, TRIP11, TRNP1, TRO, TSHB, TSHZ1, TSPAN15, TST, TSTD1, TTC21A, TTC21B, TTC5, TTC9, TTLL1
28. TTLL3, TTR, TUBB3, TYRO3, UCP2, UFL1, USP18, UXT, V9GXK1, VAMP1, VAV1, VCAM1, VCAN, VEGFA, VEGFD, VGF, VIM, VIP, VLDLR, VSNL1, VSTM2B, VSX2, VTN, VWA5A, WDFY1, WDR54, WFDC2, WFIKKN2, WNT3, WNT5A, WNT7B, WRAP73, WT1, YDJC, YWHAZ, YY2, ZBED4, ZCCHC12, ZCCHC7, ZDBF2, ZDHHC17, ZDHHC2, ZDHHC22, ZDHHC9, ZEB2, ZIC1, ZIC2, ZIC3, ZIC4, ZIM3
29. ZMYND10, ZMYND11, ZNF445, ZRSR2P1

Category: Ectoderm